Text mining of the figure suggests these Homo sapiens genes: TBK1, CGAS, IRF3, CCL5

Caption: Regulation of different immune cells by TBK1. Stimulated by infectious factors, PRR excitation signals (cGAS, TLR, and RIG-1) activate the TBK1-NF-kB/IRF3 signaling pathway, which regulates the function of different immune cells and together participate in the inflammatory response
Paper: TANK-Binding Kinase 1 in the Pathogenesis and Treatment of Inflammation-Related Diseases. Lu Hui, et al. Int J Mol Sci. 2025 Mar;26(5). PMC11900955, F1
Pathway figure: Different immune cells by TBK1
